Organism: Escherichia coli K-12 MG1655
Source: EcoCyc 27.1

Steps:
1. guanosine + ATP => H+ + GMP + ADP (EC 2.7.1.73)
   enzyme: guanosine kinase, encoded by gsk (b0477); cofactors: K+, Mg2+; activated by UMP, dTMP, ATP, CMP; inhibited by GDP (noncompetitive), GTP (competitive), Cu2+, ADP (mixed), GMP (competitive), Zn2+, ADP, GDP; Km 2'-deoxyguanosine 4300 µM, ATP 490 µM, dATP 2400 µM, guanosine 6.1 µM, ATP 510 µM, guanosine 7.8 µM; evidence: experimental, PMID 7665468, 10879466, 10026143. Note: ATP, dATP, UTP and CTP could serve as phosphate donors with varying efficiency, while GTP, ADP, AMP and p-nitrophenyl phosphate could not. Phosphate acceptors tested using [γ-P32]ATP as phosphate donor included guanosine, deoxyguanosine, inosine and xanthosine, with xanthosine serving as a phosphate acceptor at only about 30% efficiency. Adenosine, uridine, cytidine, deoxythymidine, and 9-[(2-hydroxyethoxy)methyl]-guanine did not act as phosphate acceptors [PMID 10879466].
2. guanosine + phosphate <=> α-D-ribose-1-phosphate + guanine (EC 2.4.2.15, 2.4.2.1)
   enzyme: guanosine phosphorylase, encoded by deoD (b4384); Km guanosine 20 µM; evidence: experimental, PMID 3132457, 235429
   enzyme: guanosine phosphorylase, encoded by xapA (b2407); inhibited by sulfate, Ni2+, Zn2+, Cu2+; Km 2'-deoxyguanosine 44 µM, guanosine 155 µM, α-D-ribose-1-phosphate 59 µM, guanine 4.1 µM, phosphate 760 µM; evidence: experimental, PMID 3042752, 15808857, 7007808, 7007809
   enzyme: guanosine phosphorylase, encoded by ppnP (b0391); evidence: experimental, PMID 27941785
3. guanine + 5-phospho-α-D-ribose 1-diphosphate => GMP + diphosphate (EC 2.4.2.8)
   enzyme: guanine phosphoribosyltransferase, encoded by gpt (b0238); cofactors: Mg2+; inhibited by thioguanine, GMP (competitive), ppGpp (competitive), GMP; Km guanine 4.3 µM, 5-phospho-α-D-ribose 1-diphosphate 139 µM, 5-phospho-α-D-ribose 1-diphosphate 38.5 µM, guanine 2.5 µM, guanine 2.6 µM; kcat guanine 28.4 /s, 5-phospho-α-D-ribose 1-diphosphate 112 /s; evidence: experimental, PMID 29511080, 6305942, 3886014, 9100006, 21111048, 23927482, 4343167
   enzyme: guanine phosphoribosyltransferase, encoded by hpt (b0125); cofactors: Mg2+; Km guanine 294 µM; kcat guanine 10.2 /s; evidence: experimental, PMID 12070315, 23927482

Genes (6): gsk, deoD, xapA, ppnP, gpt, hpt

Pathway name: superpathway of guanine and guanosine salvage

Identifier: PWY-6579
Pathway class: Guanine and Guanosine Salvage
Sub-pathways: guanine and guanosine salvage III; guanine and guanosine salvage I
Linked pathways: guanosine -> purine ribonucleosides degradation; GMP -> superpathway of guanosine nucleotides de novo biosynthesis II
Evidence: experimental
References: PMID 11440147, 235429

Summary:
Adenosine nucleotides can be synthesized de novo. In that route AMP (AMP) is synthesized via IMP (IMP) and adenylo-succinate, which is converted to AMP by the action of adenylosuccinate lyase (see superpathway of adenosine nucleotides de novo biosynthesis II). Note that the free base adenine or the ribonucleoside adenosine are not produced via the de novo pathway.

Many organisms can also recycle adenosine nucleotides by a combination of degradation and salvage pathways. The degradation pathways are responsible for the conversion of the nucleotides to the nucleoside (adenosine) and free base form (adenine), and further degradation to compounds that can be catabolized to basic building blocks (for example, see adenosine nucleotides degradation II).

However, both adenosine and adenine can be salvaged by certain enzymes, and be converted back to nucleotide form.

The enzyme purine phosphorylase (DeoD) (EC 2.4.2.1) cleaves adenosine to adenine and α-D-ribose-1-phosphate, while a second enzyme, such as adenine phosphoribosyltransferase, can utilize 5-phospho-α-D-ribose 1-diphosphate to convert the free base to the mononucleotide AMP.

Another route from adenosine to AMP is acheived in a single step by the enzyme adenosine kinase (EC 2.7.1.20). The enzyme has been described in bacteria, yeast, plants and animals [PMID 5092557, 8577746, 11115893, 16511094, 17869216, 19329636].
